Pathway: 2-deoxy-D-ribose 1-phosphate degradation
Organism: Klebsiella pneumoniae subsp. pneumoniae (strain ATCC 700721 / MGH 78578)

Class: Carbohydrate degradation

Sub-pathway: D-glyceraldehyde 3-phosphate and acetaldehyde from 2-deoxy-alpha-D-ribose 1-phosphate
Step 2 of 2: Deoxyribose-phosphate aldolase, gene deoC (KPN78578_16720), UniProt A6T962, EC 4.1.2.4
  2-deoxy-D-ribose 5-phosphate = D-glyceraldehyde 3-phosphate + acetaldehyde [RHEA:12821]
  Location: Cytoplasm
  Evidence for the pathway: by sequence model
